Pathway figure: Medicinal chemistry perspectives on anticancer drug design based on clinical applications (2015–2025)
Paper: Medicinal chemistry perspectives on anticancer drug design based on clinical applications (2015–2025). Ahmed A. Al-Karmalawy, et al. RSC Adv. 2025 Oct 1;15(43). PMC12486241, F3
Candidate Homo sapiens genes, from OCR of the figure and alias matching: EZH1, EZH2, KRAS, AR, PRMT5

Caption: SAR illustration of investigational drugs: targeted small molecules (A), epigenetic inhibitors (B), enzyme-based therapies (C), radiopharmaceuticals (D), PROTACs/AR pathway inhibitors (E), metabolic/lipid pathway inhibitors (F), cytotoxic nucleoside analogs (G), and MET/SMO kinase inhibitors (H)
